Curated chemical-gene interactions, Comparative Toxicogenomics Database
Organism: Rattus norvegicus

Effects on cell and tissue processes:
- [Ethanol results in increased positive regulation of lipid metabolic process] which results in increased abundance of the compound, in Liver (PMID 32151596)
- p-coumaric acid inhibits the reaction [[Ethanol results in increased positive regulation of lipid metabolic process] which results in increased abundance of the compound], in Liver (PMID 32151596)

Compound: Alkadienes (MeSH D000466)
